Regulog: Glycine - Shewanellaceae
Species: Shewanellaceae
Database: RegPrecise 3
Biological process: Glycine metabolism
Effector: Glycine
Regulator family: RF00504
Regulator type: RNA regulatory element
Genomes: Shewanella sp MR-4 (1 genes); Shewanella sp MR-7 (1 genes); Shewanella sp ANA-3 (1 genes); Shewanella oneidensis MR-1 (1 genes); Shewanella piezotolerans WP3 (1 genes); Shewanella putrefaciens CN-32 (1 genes); Shewanella loihica PV-4 (1 genes); Shewanella baltica OS155 (1 genes); Shewanella amazonensis SB2B (1 genes); Shewanella sp W3-18-1 (1 genes); Shewanella woodyi ATCC 51908 (1 genes); Shewanella pealeana ATCC 700345 (1 genes); Shewanella sediminis HAW-EB3 (1 genes); Shewanella halifaxensis HAW-EB4 (1 genes)

Regulated gene orthologs, most conserved first:
- glyP (Sodium/glycine symporter GlyP): 14 of 14 genomes (Shewmr4_0714, Shewmr7_3308, Shewana3_3420, SO_0858, swp_4361, Sputcn32_3143, Shew_0496, Sbal_3506, Sama_2953, Sputw3181_0800, Swoo_3785, Spea_0715, Ssed_3886, Shal_0768)
